# SNARE complex (Cplx1, Snap25, Stx1a, Vamp2)
Organism: Rattus norvegicus
Source: CORUM 5.0

Subunits:
- Cplx1
- Snap25
- Stx1a
- Vamp2